Smarca4
Organism: Mus musculus
Protein name: SWI/SNF-related matrix-associated actin-dependent regulator of chromatin subfamily A member 4

Ligands in cell-cell communication lists:
1. Ctnnb1 (Catenin beta-1): listed by Ding 2016